Pathway figure: Autophagy pathway in plants
Paper: Role of autophagy in disease resistance and hypersensitive response-associated cell death. D Hofius, et al. Cell Death Differ. 2011 Aug;18(8):1257-1262. PMC3172097, Figure 1
Possible Homo sapiens genes, matched automatically to the figure's text: ATG12, ATG10, ATG14, ATG13

Caption: The autophagy pathway in plants. Upon induction by environmental and developmental stimuli, macroautophagy starts by nucleation and expansion of a pre-autophagosomal membrane, the phagophore, which engulfs cytoplasmic material destined for degradation. Autophagosomes are then transported to and dock with the vacuole, which leads to release of the inner single-membrane vesicle, the autophagic body, into the vacuolar lumen and hydrolytic breakdown of the enclosed cargo. Autophagy induction and vesicle nucleation require the action of the TOR kinase and ATG1-complex, which activates the class III PI3K complex containing ATG6/Beclin1 and possibly other yet unknown interactors. Additionally, as known from other eukaryotes, the ATG9 complex is required for recycling and retrieval of autophagy proteins, but this function awaits verification in plants. Membrane elongation and autophagosome formation require the action of two-ubiquitin-like conjugation systems, which modify two ubiquitin-like molecules, ATG5 and ATG8, to mediate association with the phagophore and its subsequent folding and expansion. *ATG proteins not identified in plants yet
